MNXR157217: Exchange of ValLystyr

Reaction: Valyl-Lysyl-Tyrosine [side 1] = Valyl-Lysyl-Tyrosine [side 2]
Mass and charge balanced. Transport between compartments.
Compounds:
- Valyl-Lysyl-Tyrosine (MNXM744976; biggM:vallystyr), C20H33N4O5, charge 1, SMILES CC(C)[C@@H](N)C(=O)N[C@@H](CCCC[NH3+])C(=O)N[C@H](CC1=CC=C(O)C=C1)C(=O)O

The same reaction in each source database:
- BiGG EX_vallystyr_e (Exchange of ValLystyr): Valyl-Lysyl-Tyrosine [model boundary] = Valyl-Lysyl-Tyrosine [extracellular]
